Heatmap and pathway diagram of gene expression involved in KGM and starch synthesis within the KGM biosynthesis-related pathway
AraceaeDB: a functional genomics database of the Araceae family with a focus on konjac glucomannan biosynthesis in Amorphophallus konjac corms. Sen Chen, et al. Hortic Res. 2025 Oct;12(10). PMC12569764, F7

Heatmap and pathway diagram of gene expression involved in KGM and starch synthesis within the KGM biosynthesis-related pathway. (A) Heatmap of the expression of genes related to starch and glucomannan synthesis in different developmental stages and tissues of konjac corms; (B) the speculated synthesis pathway of KGM and starch in A. konjac
